Curated chemical-gene interactions, Comparative Toxicogenomics Database
Organism: Rattus norvegicus

Effects on cell and tissue processes:
- the compound results in decreased fear response (PMID 26320738)

Compound: neosaxitoxin (MeSH C034902)
